Palm Oil (part 1 of 2)
Mus musculus, Comparative Toxicogenomics Database, MeSH D000073878

Palm Oil results in decreased expression of mRNA:
- Aacs, Abca6, Abhd3, Abhd5, Acaa1b, Acat2, Acbd4, Acer2, Acly, Aco1, Acp5, Acsl3, Acsl5, Acsm3, Acss2, Actr6, Acvr2a, Adamts2, Adcy9, Adgra3, Adgrd1, Adgre1, Adgrg2, Adh1, Adhfe1, Adipoq, Adipor2, Adrb3, Adrm1, Aifm2, Ak2, Akr1b8, Akt2, Aldh18a1, Aldh1a7, Aldh1l1, Aldh4a1, Aldh9a1, Alox5ap, Alpk2, Ang, Angptl4, Angptl6, Ankrd44, Ankrd9, Anxa4, Aoc3, Ap2a1, Apbb3, Apcdd1, Apoc1, Apoe, Aqp7, Arfgap3, Arhgap26, Arhgdib, Arhgef5, Arl6ip1, Arnt, Arpc1b, Arrb2, Arrdc2, Arrdc3, Arsa, Asb2, Asb3, Asns, Aspa, Atp13a5, Atp1b2, Atp6v0a1, Atp6v0e, Aurka, Avil, Avpi1, B2m, B3galnt1, B3galt2, Bag4, Bbs5, Bbs7, Bcat2, Bche, Bckdhb, Bhlhb9, Bicc1, Blvrb, Bmal1, Bmp5, Bmpr2, Bscl2, Bud13, C1qa, C1qb, C1qc, C1ra, C1s1, C2, C3, C3ar1, C5ar1, C87436, Cacybp, Calcoco1, Ca13, Ca4, Ca5b, Carhsp1, Casp8, Casr, Cbfb, Cbll1, Cbx4, Ccdc69, Ccdc80, Ccl6, Ccl8, Ccl9, Ccn1, Ccndbp1, Ccr2, Ccrl2, Cd14, Cd163, Cd1d1, Cd209a, Cd209b, Cd209d, Cd209f, Cd209g, Cd226, Cd24a, Cd302, Cd38, Cd48, Cd52, Cd53, Cd68, Cd74, Cd82, Cdc14a, Cdk2, Cdk5rap1, Cdkal1, Cdkn1a, Cdo1, Cdsn, Cebpa, Cebpb, Cebpd (PMID 18042831)
- Cerkl, CES3, Cetn4, Cfb, Cfd, Cfh, Cfp, Chac1, Champ1, Chchd6, Chil3, Chpt1, Chst1, Chst11, Chst12, Cib1, Cidea, Cidec, Cited2, Cldn15, Clec10a, Clec4a3, Clec4d, Clec7a, Clic4, Clip1, Clmn, Clu, Cnpy3, Cog6, Col3a1, Col6a3, Commd6, Comt, Coro1a, Coro1b, Cox6a1, Cox8a, Cp, Cpeb1, Crebzf, Creg1, Creld1, Crem, Crls1, Csad, Csf1r, Csf2ra, Csk, Cstb, Ctdspl, Ctsb, Ctsc, Ctsd, Ctsh, Ctss, Ctsz, Cul4b, Cxcl13, Cxcl14, Cxcl9, Cyb5a, Cyba, Cybb, Cyp1b1, Cyp2e1, Cyp2f2, Cyp4b1, Cyp4v3, Cytip, Ferry3, Dab2, Dap, Dbi, Dbnl, Dcaf5, Ddah1, Ddhd2, Ddi2, Ddit4, Ddx18, Deptor, Dgat1, Dgat2, Dhrs7, Diaph1, Diaph2, Dkk3, Dmrt2, Dnaaf5, Dnajb12, Dnajb2, Dnajc28, Dock11, Dpep1, Dph1, Dpp7, Dpp9, Dpt, Dpyd, Dse, Dusp13b, Dusp26, Dusp7, Dyrk2, Ear2, Ebp, Echdc1, Echdc2, Echdc3, Ecm1, Edem1, Ednrb, Efemp1, Efhd2, Ehd4, Ehhadh, Eif2ak1, Eif2ak4, Eif2b3, Eif4ebp1, Eif4g1, Ell2, Elmod2, Elovl5, Elovl6, Emilin2, Emx2, Enpep, Epas1, Eps15, Eps8, Ercc5, Errfi1, Ess2, Evi2a, Exoc7, Ext1, F13a1, F3, Fabp4, Fads3, Fah, Fap, Fas, Fasn, Fat1, Fbxl4, Fbxo21, Fbxo31, Fbxo32 (PMID 18042831)
- Fbxo33, Fbxo4, Fcer1g, Fcgr1, Fcgr2b, Fcgr3, Fcgrt, Fcna, Fcrl2, Ffar2, Ffar4, Fgfbp3, Fgfr1, Fgl2, Fkbp5, Fkbp7, Flcn, Fmo1, Fn1, Folr2, Foxo1, Frmd4b, Frrs1, Fto, Fxr2, Fzd7, G6pdx, Gaa, Gabrr1, Gadd45a, Gadd45g, Galnt15, Gas2l1, Gbe1, Gclm, Gda, Gdap1, Gdpd5, Gfpt2, Gga2, Glb1, Glul, Gm2a, Gmpr2, Gnai1, Gnb1, Gpcpd1, Gpnmb, Gpr146, Gpt2, Gpx1, Gpx3, Gramd2b, Grb2, Grem2, Grn, Gsk3b, Gsta3, Gstt2, Gstz1, Gtf3c3, Gusb, Gys2, H2-Aa, H2-Ab1, H2-D1, H2-Eb1, H2-K1, H2-Q10, H3c14, H3c15, H4c9, H6pd, Hacd2, Hcar1, Hcar2, Hck, Hdac4, Hebp1, Heph, Hipk2, Hmox1, Hnmt, Hoxb4, Hoxc6, Hoxc9, Hp, Hpgd, Hps4, Hr, Hsd11b1, Hsd11b2, Hsd17b12, Hsd3b7, Hspa1l, Hspa4l, Htatip2, Htra4, Iah1, Id2, Ide, Idh1, Idh3b, Ier3, Ifi204, Ifi27, Ifi30, Ifi35, Ifih1, Ifitm3, Ifitm6, Ifnar2, Ifngr1, Igf1, Il12a, Il1r1, Il1r2, Il1rl2, Impact, Inmt, Insig1, Ints3, Ip6k3, Irf2bp2, Irf4, Irf5, Irf8, Irgm2, Irx3, Isg20, Itga4, Itgam, Itgb2, Itpk1, Jph2, Katnal2, Kcnab1, Kcnb1, Kcnc4, Kcng4, Kcnj11, Kcnj12, Kctd20, Kdm8, Kdsr, Keap1, Klb, Klc2, Klf10, Klf15 (PMID 18042831)
- Klf6, Klf9, Klhl2, Klhl21, Klhl26, Klhl30, Klhl40, Klhl8, Klra12, Lamc2, Laptm5, Lcn2, Lcp1, Letmd1, Lgals12, Lgals3, Lgals3bp, Pirb, Lin54, Lipa, Lipe, Litaf, Tbx1, Lman2l, Lmf1, Lonrf1, Lox, Lpar6, Lpin1, Lrg1, Lrtm2, Ltc4s, Lum, Ly6a, Ly6e, Ly86, Ly96, Man1a, Man2a1, Map3k6, Mapkapk3, Mecr, Med24, Mef2a, Mef2d, Mertk, Mettl8, Mfng, Slc60a1, Mgl2, Mgll, Mgst1, Mgst2, Mmd, Mme, Mmp3, Mogat1, Mon1a, Mospd1, Mpdu1, Mpeg1, Mpp1, Mrap, Mrc1, Ms4a4d, Ms4a6b, Ms4a6c, Ms4a6d, Ms4a7, Msrb1, Mt1, Mt2, Mtap, Mtarc1, Mup5, Mybph, Mylip, Mylk2, Myo18b, Myo1e, Myo5a, Naaa, Nadk, Napb, Nat8l, Nav1, Ncf1, Nckap1l, Ncln, Nedd4l, Negr1, Nelfe, Net1, Nf2, Nfil3, Nfkbiz, Ninj1, Nmb, Nnmt, Noct, Nos1, Nox4, Npc1, Npc2, Npdc1, Npl, Nr1d1, Nr1h2, Nrg4, Nrros, Nsdhl, Nt5c, Nudt18, Nudt4, Nudt5, Oasl2, Ocrl, Opn3, Orm1, Ormdl2, Ormdl3, Osgin1, Osmr, Otop1, P2rx4, P2ry6, P4ha1, P4ha2, Pank3, Pappa2, Parp3, Pcca, Pck1, Pcolce2, Pcx, Pdcd6ip, Pde1a, Pdgfc, Pdia6, Pdk4, Pdzd11, Peg3, Penk, Pepd, Pex13, Pex16, Pf4, Pfkfb3, Pfkl, Pfkp, Pgd (PMID 18042831)
- Pgrmc1, Pigm, Pigs, Pim1, Pim3, Pip4p1, Pir, Pitpnm1, Pkn1, Pla1a, Pla2g15, Pla2g4c, Pla2g6, Plac8, Plcb4, Plcd3, Plek, Plekha2, Plin2, Plin4, Plod3, Plpp6, Pltp, Pmepa1, Pmm1, Pmvk, Pnpla2, Pnpla7, Pnrc1, Polk, Pon3, Por, Postn, Ppa1, Pparg, Ppm1m, Ppp1r15a, Ppp1r15b, Ppp1r3b, Ppp2r1b, Prelp, Prkab2, Prkar2b, Prkca, Prkcd, Prkra, Procr, Prodh, Prpf40b, Prune1, Psat1, Psip1, Psmb8, Psme4, Ptger3, Ptgr1, Pth1r, Ptpn18, Ptprc, Ptx3, Pycr1, Pygb, Pygl, Rab29, Rab30, Rab34, Rab40b, Rab8b, Rai14, Ranbp10, Rarres2, Rasa3, Rbl2, Rbp4, Rbp7, Rbpms2, Reck, Rel, Retn, Retnla, Rgs10, Rgs19, Rgs2, Rhbdf2, Rhou, Riok1, Rmnd5a, Rnase4, Rnf135, Rnf149, Rnf19b, Rora, Rpe, S100a10, S100a13, S100a9, Samd8, Sapcd1, Scd1, Scd2, Scfd1, Schip1, Scn10a, Selplg, Sema4a, Serpina3c, Serpina3k, Serpina3n, Serpinb1a, Serpinh1, Sesn1, Setd7, Sf1, Sfrp2, Sfxn1, Sfxn5, Sgk1, Sgpl1, Sh2b2, Sh3bgrl, Sh3bgrl3, Sh3glb2, Sh3kbp1, Shisa5, Sigmar1, Sik2, Skap2, Slc10a3, Slc10a6, Slc11a1, Slc15a4, Slc16a3, Slc1a3, Slc1a5, Slc22a3, Slc22a4, Slc24a3, Slc25a1, Slc25a10, Slc25a35, Slc25a44, Slc25a5, Slc36a2, Slc39a14, Slc3a2, Slc43a1, Slc7a10, Slc7a2, Slc7a8, Slc8a3 (PMID 18042831)
- Slc8b1, Slco2b1, Slit3, Smad3, Smarca1, Smoc1, Smox, Sms, Smyd3, Sned1, Snupn, Snx10, Sod3, Sorbs3, Sort1, Sowahc, Spata2, Spg21, Srpx, Srxn1, Ssr2, St13, St3gal1, St3gal2, St3gal4, St6galnac5, Stab2, Stbd1, Steap4, Stip1, Stk11ip, Stk17b, Stk3, Stk40, Sucnr1, Sulf2, Sult1a1, Supt3, Svep1, Sycp3, Tab3, Taf7, Taldo1, Tapbp, Tasp1, Tbc1d13, Tbp, Tbx15, Tcn2, Tcp11l2, Tgfbi, Tgif1, Tgoln1, Thoc3, Thrsp, Tiam1, Tinag, Tkt, Tlcd1, Tlr4, Tmcc1, Tmcc3, Tmco6, Tmed5, Tmem100, Tmem106a, Tmem140, Tmem176a, Tmem176b, Tmem33, Tmem37, Tmem43, Tmem45b, Tmem52, Tmem53, Tmem9, Tmem97, Tnfaip8, Tnfrsf19, Tnfrsf1a, Tnfsf10, Top1mt, Tph1, TPTE2, Tpx2, Trarg1, Trf, Trp53inp1, Tsc22d3, Tspan12, Tspan4, Tspo, Ttll1, Ttll12, Tubb6, Tubgcp3, Twf1, Twist1, Tyrobp, Ubc, Ube4a, Ucp1, Ucp2, Ucp3, Ugdh, Ugt1a1, Ugt1a10, Ugt1a2, Ugt1a5, Ugt1a6a, Ugt1a6b, Ugt1a7c, Ugt1a9, Ulk1, Unc119, Unc45b, Unc93b1, Usp18, Vamp5, Vcl, Vegfd, Vldlr, Vnn1, Vnn3, Wbp1l, Wbp2, Wdr3, Dcaf10, Xbp1, Xdh, Lyve1, Yipf1, Ywhab, Zbtb16, Zfand5, Zfhx3, Zfhx4, Zfp180, Zfp280d, Rnf114, Zfp335, Zfp385b, Zfp579, Zfr, Zfyve1, Zfyve26, Zrsr2-ps1 (PMID 18042831)
- Fis1, Gadd45b, Mff, Mfn2 (PMID 39197524)

Palm Oil results in increased expression of mRNA:
- Abat, Abcb1a, Abhd6, Abtb2, Acaa2, Acadm, Acadvl, Acat1, Acot1, Acot2, Acot7, Acsl6, Acss1, Acta2, Actn2, Actn4, Adamts5, Adcy4, Adcy7, Adgra2, Adgre5, Adgrl1, Adgrl2, Adprhl1, Aebp1, Afap1l2, Aig1, Ajuba, Akap1, Akap11, Akap12, Akap6, Alad, Aldh1a2, Aldh3a1, Amhr2, Ampd3, Angptl7, Ankrd2, Ano6, Antxr1, Anxa2, Apln, Aplnr, Arhgap20, Arhgap24, Arhgef10l, Arhgef15, Arhgef7, Arid2, Arl4d, Armcx2, Art5, Asb10, Asb15, Aspa, Atp1a1, Atp1b1, Atp2a2, Baz1a, Bbc3, Bcam, Bcl6b, Bcl7c, Bdh1, Bgn, Bhlhe40, Bhmt, Blnk, Bmper, Btg2, Btg4, C1qtnf4, Cadm1, Cadm4, Calm2, Camk2n1, Camta1, Capg, Ca2, Ca3, Casp4, Casp6, Casp8, Casq2, Cav2, Cavin1, Cavin3, Ccdc122, Ccdc3, Ccdc50, Ccdc66, Ccn2, Ccn3, Ccn4, Ccnd1, Ccser2, Cd200, Cd248, Cd34, Cd44, Cd9, Cd93, Cdc42ep1, Cdc42ep2, Cdh11, Cdh4, Cdk1, Cdk19, Cenpa, Cenpx, Cep85, Cfap20, Cfl1, Chad, Chrna1, Chsy1, Cilp, Cilp2, Cisd2, Cks1b, Cldn1, Clec11a, Clic1, Cnn1, Cnn2, Cnn3, Cntf, Cntnap2, Col11a1, Col11a2, Col15a1, Col16a1, Col1a1, Col1a2, Col22a1, Col5a1, Col5a3, Col6a2, Col8a1, Col8a2, Comp, Copz2, Coq10b, Coq7, Coq8a, Cpeb3, Cpt1b, Cpxm2, Cr1l (PMID 18042831)
- Creld2, Crip1, Crip3, Crispld2, Crtap, Crym, Csnk1e, Csrp1, Csrp2, Csrp3, Ctbp2, Ctdspl2, Ctf1, Ctnnal1, Cxcl12, Cxxc5, Cyfip2, Cyp3a44, Cytl1, D17H6S56E-5, Dach2, Dapk2, Dchs1, Ddah2, Ddi2, Ddit3, Ddx56, Decr1, Dennd2b, Dhrs4, Dlg4, Dll1, Dll4, Dnajb1, Dnase1, Dock4, Dot1l, Drp2, Dsel, Dusp10, Dusp14, Dusp18, Ebp, Ech1, Ecm2, Efhd1, Efna1, Egfl7, Egln3, Egr1, Eif4a1, Elf1, Elk3, Eln, Elovl1, Emcn, Eml1, Eml3, Emp1, Emp3, Enox2, Esam, Esrrg, Ets1, Ext1, Extl1, Ezr, F11r, F2r, Fa2h, Fam3c, Fbln2, Fbn1, Fbp2, Fbxl16, Fgf1, Fgfbp1, Fhl1, Fhl2, Fkbp10, Fkbp14, Fkbp2, Fli1, Flnb, Fmnl3, Fmod, Fnbp1l, Fndc5, Fnip1, Frzb, Fstl1, Fxyd3, Fxyd6, Fzd1, Fzd7, Fzd9, G0s2, Gab1, Gamt, Gas2, Gatm, Gdf10, Gfod1, Gimap4, Gimap6, Gimap8, Gja4, Gjc1, Glt28d2, Gmpr2, Gnb4, Gng11, Golm1, Gpam, Gpc4, Gpm6a, Gpr153, Gpr155, Grb14, Grtp1, Gucy1b1, H19, H2ac25, H4c8, Hadha, Haghl, Hdac6, Hes1, Hes6, Heyl, Hhex, Higd1b, Hint2, Hipk3, Hlf, Hlx, Hmgn1, Hmgn3, Homer2, Hopx, Hoxa10, Hoxa11, Hoxa13, Hoxd10, Hoxd8, Hoxd9, Hpn, Hs3st5, Hsd17b8, Hsdl2 (PMID 18042831)
- Icam2, Id1, Id2, Id3, Id4, Idh2, Ier2, Ier3, Ift27, Ift70b, Iigp1, Il15, Impa2, Ing2, Inpp1, Ints6l, Islr, Itga6, Itgb4, Itgb8, Itpkb, Itpr3, Jam3, Jup, Kank4, Kcnj8, Kcnma1, Kctd12b, Kctd2, Kdelr3, Kdr, Kera, Khdrbs3, Kif1c, Kif21a, Kitl, Klf2, Klf5, Klhl4, Klhl6, Klk8, Krt10, Kyat1, Lama4, Lancl2, Ldhb, Ldlrad3, Lgals4, Lgals6, Lgi1, Lmo1, Lmo4, Lmod2, Lpar1, Lrrc38, Lrrc52, Lrrn1, Lsm3, Lsp1, Ltbp4, Lurap1l, Lxn, Lynx1, Lysmd3, Mag, Maged1, Maged2, Magix, Mal, Mamdc2, Manf, Map3k1, Map4k3, Matn2, Mb, Mbp, Mcam, Mcm4, Mcu, Med16, Meox1, Meox2, Mepce, Mest, Mettl15, Mfap4, Mfap5, Mfge8, Mib1, Mier3, Mki67, Mlycd, Mmp15, Moxd1, Mpv17, Mpz, Mr1, Mrm3, Mrpl12, Msmo1, Msn, Mss51, Mterf2, Mtus1, Musk, Mvp, Mxi1, Mxra8, Myct1, Myh10, Myh11, Myh14, Myh2, Myh3, Myh7, Myl2, Myl3, Myl4, Myl9, Mylk, Myo5c, Myom3, Myoz2, Nbl1, Nceh1, Ndrg1, Ndrg4, Nedd9, Neto2, Nherf2, Niban1, Nid2, Nin, Nlrp9c, Nme1, Nmrk2, Nnt, Notch3, Nqo1, Nrap, Nrarp, Nrn1, Nucb2, Nudt14, Nudt7, Nup133, Nvl, Oaf, Olfml2b, Olfml3 (PMID 18042831)
- Omd, Or11h4, Otub2, P2rx5, P2ry2, Pak1, Pald1, Palmd, Pals1, Papss1, Parp8, Pcdh19, Pcolce, Pcp4l1, Pcyt2, Pde4b, Pde7a, Pdgfrl, Pdlim1, Pdlim4, Pea15a, Pecam1, Peli2, Perp, Pgm5, Pgpep1, Phyhd1, Pip5k1a, Pitpna, Pla2g12a, Pla2g5, Plaat1, Plat, Plekha4, Plekhg2, Plekhg3, Plekhh3, Plin3, Plk2, Pln, Plp1, Pls3, Plscr4, Pmp2, Pmp22, Pxmp2, Podxl, Pola2, Pon3, Popdc1, Ppargc1a, Ppargc1b, Ppib, Ppp1r13b, Ppp1r14a, Ppp1r1a, Ppp1r27, Ppp1r3d, Prdx4, Prepl, Prkg1, Prnd, Prom1, Prrx1, Prx, Ptgdr, Ptgis, Pthlh, Ptpn12, Ptpn3, Ptpre, Ptprg, Ptprr, Pwwp3b, Pycr1, Qki, Rab11fip5, Rab15, Rac3, Ralb, Ramp2, Raph1, Rarb, Rasd2, Rasip1, Rassf3, Rbm12b1, Rbmx, Rbp1, Rbpms, Rcn1, Rcn3, Rdh13, Reln, Rfwd3, Rgs4, Rgs5, Rhbdl1, Rhobtb1, Ric8b, Rmnd1, Rmnd5a, Rnd3, Rnf213, Rpa3, Rpap3, Rrbp1, Rrm2, Rufy1, Runx1t1, S100a4, S1pr3, Sacm1l, Samd4, Scara3, Scarf1, Scube2, Scx, Sds, Sec23b, Sec24d, Sec61b, Selenom, Sema3b, Serinc5, Sertad1, Sertad2, Sertad4, Sfrp5, Sh3rf2, She, Shroom4, Sim2, Sirt3, Six4, Slbp, Slc12a4, Slc16a1, Slc25a17, Slc25a20, Slc25a30, Slc25a33, Slc25a34, Slc2a1, Slc35e1, Slc38a3, Slc39a10, Slc41a1, Slc41a2, Slc45a4, Slc66a2 (PMID 18042831)
- Slc8a3, Sln, Smpdl3b, Smtnl1, Snai2, Snai3, Snca, Snhg8, Snx1, Snx4, Socs5, Sorcs2, Sox18, Sox7, Sparc, Sparcl1, Specc1, Spon1, Spp1, Spry1, Sptbn1, Srgn, St8sia6, Stard7, Stat5b, Stk10, Susd2, Svbp, Synpo2l, Tada2a, Tagln, Tagln2, Tamalin, Tanc1, Tbc1d8, Tbc1d8b, Tceal8, Tcf15, Tecta, Tekt1, Tenm3, Tfcp2l1, Tgds, Tgfb1, Tgfb1i1, Tgfb2, Thbs3, Thbs4, Thyn1, Timm10, Timm9, Timp1, Tjp1, Tln2, Tm4sf1, Tm6sf1, Tmem25, Tmem42, Tmem47, Tmem80, Tmem86a, Tmem88, Tmem98, Tmod3, Tmsb4x, Tmtc4, Tnc, Tnfaip3, Tnmd, Tnnc1, Tnni1, Tnnt1, Tpm1, Tpm4, Tpst1, Trak1, Tram1, Trib2, Trim13, Trpc3, Trpm4, Tshz1, Tspan2, Tspan6, Ttc23, Ttc9, Tubb2a, Tubb5, Tubb6, Tyw3, Uaca, Uap1l1, Ube2t, Uchl1, Ugt8a, Ung, Vamp4, Vamp8, Vezt, Vgll2, Vim, Vit, Vps72, Vtn, Vwa1, Vwf, Wbp1, Wdr20, Wfs1, Wif1, Wnt4, Wsb1, Wsb2, Xpr1, Yrdc, Zc3h6, Zcchc3, Zfp11, Zfp280b, Zfp280c, Zfp46, Zfp52, Zfp672, Zfp703, Zfp715, Zfp775, Zfp784, Zfp9, Zfp94, Zic1 (PMID 18042831)
- Atf4, Ccl2, Cxcl9, Fasn, Opa1, Srebf1 (PMID 39197524)

Palm Oil affects the expression of mRNA:
- Aacs, Abca8b, Abcb1a, Abcc3, Abcc4, Abcg5, Abcg8, Acly, Acot1, Acot11, Acss2, Adamdec1, Adgrv1, Akr1c19, Aldh1b1, Aldoc, Aox1, Apoa4, Arsg, Asns, Bche, Bcl6, Bhlha15, Birc2, Btg2, Cadps2, Camk1d, Ccl9, Ccnb2, Cd207, Cdc20, Cdk1, Cdkn1a, Cdkn2c, Cela1, Cfd, Chac1, Chil3, Cidec, Cirbp, Cish, Ckap2, Cks1b, Cldn1, Clec2h, Clec4a3, Clec7a, Cnmd, Col6a1, Cpap, Cpne8, Cpsf6, Crat, Creld2, Crem, Cry1, Csad, Csrp3, Cyb561, Cyb5r1, Cyp17a1, Cyp2b10, Cyp2b9, Cyp2c29, Cyp2c37, Cyp2c55, Cyp2j9, Cyp39a1, Cyp4a14, Cyp51, Cyp8b1, Daglb, Dbf4, Ddit3, Dhcr7, Dhx58, Dio1, Dkk4, E2f8, Eif4e3, Elovl3, Elovl6, Elp3, Etnppl, Fabp2, Fads2, Fasn, Fcgr1, Fcgr4, Fgf1, Fkbp5, Fos, Foxa1, Foxq1, Frmd4b, G0s2, Gbp6, Gda, Gna14, Gpc1, Gpx3, Gpx7, Gsta2, Gsta4, Gstm1, Gstm2, Gstm3, Gstm4, Gstm6, Gstt3, H3c14, H3c15, Heatr1, Hmgcr, Hmox1, Hsd17b6, Hsd17b7, Hsd3b2, Hsd3b5, Ifi44, Ifrd1, Ift70b, Igfbp1, Il13ra1, Il1r1, Il1rn, Inmt, Insc, Insig1, Iws1, Kif20a, Krt23, Lcn2, Lgals3, Lifr, Lin7a, Lipg, Ly6a, Lyrm2, Manf, Marco, Mcm6, Mfge8, Mfsd2a, Mgst3, Mief2, Mme, Mmp12, Mmp13, Moxd1, Mpeg1 (PMID 19680557)
- Ms4a7, Mt2, Mterf2, Nabp1, Nat8, Ncapg2, Ngef, Nme6, Npr2, Nqo1, Nr2c1, Nr4a1, Nrg4, Nsdhl, Nucb2, Oasl1, Obp2a, Olig1, Omd, Or5b121, Orm2, Orm3, Paqr9, Pbk, Pcsk9, Pgm3, Piga, Pir, Pla2g7, Plac8, Plk3, Pmvk, Ppp1r3g, Prom1, Prpf19, Prss8, Prtn3, Psmb9, Ptgds, Rbbp8, Rbm43, Rbp1, Rcbtb2, Rdh11, Rfx4, Rgs2, Rhobtb1, Rhod, Rnd3, Rnf24, Robo1, Ropn1l, Rpap3, Rrn3, S100a8, S100a9, S1pr5, Saa1, Saa2, Saa3, Saa4, Samd9l, Sbk1, Scara3, Scara5, Scd1, Sdf2l1, Serpina12, Serpina4-ps1, Serpinb1a, Serpine2, Sgf29, Slc13a3, Slc17a3, Slc22a7, Slc25a25, Slc25a30, Slc25a45, Slc25a51, Slc35g1, Slc39a4, Slc3a1, Slc3a2, Slc43a1, Slc45a3, Slco1a4, Smoc2, Sntg2, Socs3, Sparcl1, Sqle, Srebf1, Steap4, Syvn1, Tbx3, Tfb1m, Tfrc, Thrsp, Tm7sf2, Tmem106b, Tmem97, Tnfaip8l1, Tnfrsf12a, Tnfrsf19, Tnfsf12, Ubd, Ugdh, Ugt2b37, Unc13b, Usp18, Vnn1, Wfdc2, Zfpm1, Zrsr2 (PMID 19680557)

Palm Oil analog results in increased expression of mRNA:
- Atf4, Ccl2, Col1a1, Cxcl1, Cxcl15, Cxcl9, Ddit3, Fasn, Opa1, Pparg, Srebf1 (PMID 39197524)

Palm Oil analog results in decreased expression of mRNA:
- Fis1, Gadd45b, Mff, Mfn2 (PMID 39197524)

Palm Oil analog results in increased expression of protein:
- Il6, Srebf1, Tnf (PMID 39197524)

Palm Oil results in decreased expression of protein:
- B2m, Il18 (PMID 19680557)

Palm Oil results in increased expression of protein:
- Il6, Srebf1 (PMID 39197524)

Palm Oil affects the expression of protein:
- Ccl22 (PMID 19680557)

Interactions in context:
- [Palm Oil analog co-treated with 3,4,5,3',4'-pentachlorobiphenyl] results in increased expression of ATF4 mRNA (PMID 39197524)
- [Palm Oil co-treated with 3,4,5,3',4'-pentachlorobiphenyl] results in increased expression of ATF4 mRNA (PMID 39197524)
- [Palm Oil analog co-treated with 3,4,5,3',4'-pentachlorobiphenyl] results in increased expression of CCL2 mRNA (PMID 39197524)
- [Palm Oil co-treated with 3,4,5,3',4'-pentachlorobiphenyl] results in increased expression of CCL2 mRNA (PMID 39197524)
- [Palm Oil analog co-treated with 3,4,5,3',4'-pentachlorobiphenyl] results in increased expression of COL1A1 mRNA (PMID 39197524)
- [Palm Oil co-treated with 3,4,5,3',4'-pentachlorobiphenyl] results in increased expression of COL1A1 mRNA (PMID 39197524)
- [Palm Oil co-treated with 3,4,5,3',4'-pentachlorobiphenyl] results in decreased expression of CPT1C protein (PMID 39197524)
- [Palm Oil analog co-treated with 3,4,5,3',4'-pentachlorobiphenyl] results in increased expression of CXCL1 mRNA (PMID 39197524)
- [Palm Oil co-treated with 3,4,5,3',4'-pentachlorobiphenyl] results in increased expression of CXCL1 mRNA (PMID 39197524)
- [Palm Oil analog co-treated with 3,4,5,3',4'-pentachlorobiphenyl] results in increased expression of CXCL15 mRNA (PMID 39197524)
- [Palm Oil co-treated with 3,4,5,3',4'-pentachlorobiphenyl] results in increased expression of CXCL15 mRNA (PMID 39197524)
- [Palm Oil analog co-treated with 3,4,5,3',4'-pentachlorobiphenyl] results in increased expression of CXCL9 mRNA (PMID 39197524)
- [Palm Oil co-treated with 3,4,5,3',4'-pentachlorobiphenyl] results in increased expression of CXCL9 mRNA (PMID 39197524)
- [Palm Oil analog co-treated with 3,4,5,3',4'-pentachlorobiphenyl] results in increased expression of DDIT3 mRNA (PMID 39197524)
